Organism: Halalkalibacterium halodurans (strain ATCC BAA-125 / DSM 18197 / FERM 7344 / JCM 9153 / C-125) (Bacillus halodurans)

Sub-pathway: glycine from L-serine
Step 1 of 1: Serine hydroxymethyltransferase, gene glyA (BH3765), UniProt Q9K6G4, EC 2.1.2.1
  (6R)-5,10-methylene-5,6,7,8-tetrahydrofolate + glycine + H2O = (6S)-5,6,7,8-tetrahydrofolate + L-serine [RHEA:15481]
  Cofactors: pyridoxal 5'-phosphate
  Location: Cytoplasm
  Evidence for the pathway: by sequence model

Pathway: glycine biosynthesis (amino-acid biosynthesis) in Halalkalibacterium halodurans (strain ATCC BAA-125 / DSM 18197 / FERM 7344 / JCM 9153 / C-125) (Bacillus halodurans).
